cinolazepam
Type: chemical
Organism: Homo sapiens
Identifier: CHEBI:59514

Targets:
1. cinolazepam (chemical) up-regulates the activity of GABA-A (a1-b1-g2) receptor (complex) by chemical activation. PMID 18790874